MNXR193769: reaction in the MetaNetX namespace

Reaction: P. gingivalis Kdo2-lipid A (3-deacylated, 4'-dephosphorylated) + (R)-3-hydroxypalmitic acid = P. gingivalis Kdo2-lipid A (penta-acylated, 4'-dephosphorylated) + H2O
Mass and charge balanced.
Compounds:
- P. gingivalis Kdo2-lipid A (3-deacylated, 4'-dephosphorylated) (MNXM1132814; metacycM:CPD-24241), C93H167N2O33P, charge -4, SMILES CCCCCCCCCCCCCCCC(=O)O[C@H](CCCCCCCCCCCC(C)C)CC(=O)N[C@H]1[C@H](OC[C@H]2O[C@H](OP(=O)([O-])[O-])[C@H](NC(=O)C[C@H](O)CCCCCCCCCCCC(C)C)[C@@H](O)[C@@H]2O)O[C@H](CO[C@]2(C(=O)[O-])C[C@@H](O[C@]3(C(=O)[O-])C[C@@H](O)[C@@H](O)[C@@H]([C@H](O)CO)O3)[C@@H](O)[C@@H]([C@H](O)CO)O2)[C@@H](O)[C@@H]1OC(=O)C[C@H](O)CCCCCCCCCC(C)C
- (R)-3-hydroxypalmitic acid (MNXM174130; chebi:38247), C16H32O3, charge 0, SMILES CCCCCCCCCCCCC[C@@H](O)CC(=O)O
- P. gingivalis Kdo2-lipid A (penta-acylated, 4'-dephosphorylated) (MNXM1132817; metacycM:CPD-24245), C109H197N2O35P, charge -4, SMILES CCCCCCCCCCCCCCCC(=O)O[C@H](CCCCCCCCCCCC(C)C)CC(=O)N[C@H]1[C@H](OC[C@H]2O[C@H](OP(=O)([O-])[O-])[C@H](NC(=O)C[C@H](O)CCCCCCCCCCCC(C)C)[C@@H](OC(=O)C[C@H](O)CCCCCCCCCCCCC)[C@@H]2O)O[C@H](CO[C@]2(C(=O)[O-])C[C@@H](O[C@]3(C(=O)[O-])C[C@@H](O)[C@@H](O)[C@@H]([C@H](O)CO)O3)[C@@H](O)[C@@H]([C@H](O)CO)O2)[C@@H](O)[C@@H]1OC(=O)C[C@H](O)CCCCCCCCCC(C)C
- H2O (WATER; mnx:WATER), H2O, charge 0, SMILES [H]O[H]

The same reaction in each source database:
- MetaCyc RXN-22251: P. gingivalis Kdo2-lipid A (penta-acylated, 4'-dephosphorylated) + H2O => P. gingivalis Kdo2-lipid A (3-deacylated, 4'-dephosphorylated) + (3R)-3-hydroxyhexadecanoate + H+
